Gene interaction network of dyslexia and stress-associated genes
Developmental Dyslexia: Insights from EEG-Based Findings and Molecular Signatures—A Pilot Study. Daniela Theodoridou, et al. Brain Sci. 2024 Feb;14(2). PMC10887023, F2

Gene interaction network of dyslexia and stress-associated genes. Target genesare shown in the inner circle, while genes associated with the query genes are shown in the outer one. The left panel presents the different types of interactions with respective color coding, depicted with lines connecting genes in the network: physical interactions (pink), predicted (orange), co-expression (purple), genetic interaction (green) and shared protein domains (yellow). The right panel presents gene functions, represented with colored strips within the respective genes: hormone-mediated signaling pathway (red), cellular response to steroid hormone stimulus (green) and steroid hormone-mediated signaling pathway (blue), cilium assembly (orange) and response to steroid hormone (purple)

Automatic matches of the figure's words to Homo sapiens gene names (unchecked): EPB41L3, GPNMB, FKBP5, AKR1B1, S100B, SLC6A4, MRGBP, NR3C2, MRFAP1, ROBO1, CNTNAP2, CNTN2, AKAP9, RP1L1, PAXBP1, CMIP, NR3C1, DCDC2, KIAA0319, PCNT, TSC22D3, MRPL19, MANSC1, TMEM130, TFIP11, TSC22D1, DIP2A, P2RY1, KIAA0319L, MIB1, GCFC2, TSC22D4, CYP19A1, DNAAF4, MANSC4, PRMT2, TSC22D2, CPE
